EC 2.3.1.128: ribosomal-protein-alanine N-acetyltransferase (BRENDA)
Reaction: acetyl-CoA + ribosomal-protein L-alanine = CoA + ribosomal-protein N-acetyl-L-alanine
Class: Transferases > Acyltransferases > Transferring groups other than aminoacyl groups
Synonyms: GCN5-related N-acetyltransferase, GNAT, ribosomal protein S18 acetyltransferase, RimI